Amiloride-sensitive sodium channel complex, alpha-beta-gamma
Organism: Mus musculus
Complex Portal accession: CPX-315
Also called: Epithelial sodium channel complex, alpha-beta-gamma variant; Epithelial Na+ channel complex, alpha-beta-gamma variant; Amiloride-sensitive Na+ channel complex, alpha-beta-gamma variant; Amiloride-sensitive sodium channel, ENaC; ENaC complex, alpha-beta-gamma variant

Inward cation channel with high sodium selectivity but also permeable to lithium. Activated under low extracellular sodium concentrations and self-inhibited by high extracellular sodium concentrations. Activation is dependent on proteolytic cleavage of alpha and gamma subunits, post-translational modifications (such as glycosylation of beta subunit and palmitoylation) and possibly cyclic nucleotides that lift self-inhibition. Regulated by hormones such as aldosterone and vasopressin and inhibited by the diuretic amiloride. Although the channel activity itself is not voltage-gated, ameloride-sensitivity may be voltage-dependent. Channel gating and conductance are comparatively slow. Plays an essential role in electrolyte and blood pressure homeostasis, but also in airway surface liquid (ASL) homeostasis, which is important for proper clearance of mucus and pathogens. Mutations leading to a loss of ASL homeostatis are a trigger for cystic fibrosis. The inward sodium transport may trigger action potentials in neurons by gradually depolarizing membrane potentials. In nephrons may also be activated by shear stress potentially changing the conformation of the bulky extracellular loop or the transmembrane domains and thereby increasing channel opening times. May also play a role in salt and sour taste perception. Found in the apical membrane of many epithelial cell types, especially in the Aldosterone Sensitive Distal Nephron (ASDN), kidney, colon, lung and sweat glands but also in heart, liver, pancreas, skeletal muscle and blood leukocytes. Also expressed in vascular endothelia where their mechanical properties and function differ from epithelial sodium channels (ENaCs) in other tissues: vascular endothelia are ‘leaky’, allowing passive sodium transport through the membrane. Here, ENaCs are activated by increased external sodium concentrations that enhances the sodium influx into the cell. May stabilize F-actin through strengthening of the inter-subunits.

Properties: The stoichiometry is uncertain and could be heterotrimeric, heterohexameric, heterononameric with equal ratios for the three subunits or heterotetrameric with alpha-beta-gamma ratio of 2:1:1. The beta and gamma subunits regulate the channel activity and the alpha subunit regulates channel conductance. Transmembrane domain (TM) 1 lines the plasma membrane, TM2 lines the channel.

Gene Ontology: sensory perception of salty taste (GO:0050914); sensory perception of sour taste (GO:0050915); sodium ion import across plasma membrane (GO:0098719); cellular response to aldosterone (GO:1904045); cellular sodium ion homeostasis (GO:0006883); regulation of blood pressure (GO:0008217); ligand-gated sodium channel activity (GO:0015280); cyclic nucleotide binding (GO:0030551); sodium ion binding (GO:0031402); lithium ion binding (GO:0031403); sodium channel complex (GO:0034706); cellular response to vasopressin (GO:1904117); zinc ion binding (GO:0008270); plasma membrane (GO:0005886)

Components:
1. Scnn1a (Epithelial sodium channel subunit alpha, UniProt Q61180)
2. Scnn1b (Epithelial sodium channel subunit beta, UniProt Q9WU38)
3. Scnn1g (Epithelial sodium channel subunit gamma, UniProt Q9WU39)

Antagonists: amiloride (CHEBI:2639); zinc ion (Zn2+, CHEBI:29105)
Evidence: physical interaction evidence used in manual assertion (ECO:0000353); intact:EBI-11422098
References: PMID 21775436, PMID 24043776, PMID 12136275, PMID 16423824, PMID 15821171